botryococcenes and methylated squalene biosynthesis (MetaCyc pathway)

9 reactions in ModelSEED biochemistry, ordered through shared intermediates.

1. 2 Farnesyldiphosphate => PPi + Presqualene diphosphate
  farnesyl-diphosphate:farnesyl-diphosphate farnesyltransferase, rxn00498; EC 2.5.1.-, 2.5.1.103, 2.5.1.21, 2.5.1.96
2. NADPH + H+ + Presqualene diphosphate => NADP + PPi + Supraene
  presqualene-diphosphate diphosphate-lyase (reducing, squalene-forming), rxn02062; EC 1.3.1.96, 2.5.1.21
3. S-Adenosyl-L-methionine + Supraene <=> S-Adenosyl-homocysteine + H+ + monomethylsqualene
  RXN-13284.c, rxn23542; EC 2.1.1.-
4. S-Adenosyl-L-methionine + monomethylsqualene <=> S-Adenosyl-homocysteine + H+ + dimethylsqualene
  RXN-13285.c, rxn23543; EC 2.1.1.-
5. S-Adenosyl-L-methionine + C30 botryococcene <=> S-Adenosyl-homocysteine + H+ + showacene
  RXN-13282.c, rxn23540; EC 2.1.1.-
6. S-Adenosyl-L-methionine + showacene <=> S-Adenosyl-homocysteine + H+ + dimethylbotryococcene
  RXN-13283.c, rxn23541; EC 2.1.1.-
7. S-Adenosyl-L-methionine + dimethylbotryococcene <=> S-Adenosyl-homocysteine + H+ + C33 botryococcene
  unknown reaction, rxn23571
8. S-Adenosyl-L-methionine + C33 botryococcene <=> S-Adenosyl-homocysteine + H+ + C34-Botryococcenes
  unknown reaction, rxn23572
9. NADPH + H+ + Presqualene diphosphate => NADP + PPi + C30 botryococcene
  RXN-13291.c, rxn23549; EC 1.3.1.97, 2.5.1.-

Classes: Triterpenoid Biosynthesis; Terpenoid Biosynthesis; Secondary Metabolite Biosynthesis